Reaction: L-glutamyl-[protein] + methanol = [protein]-L-glutamate 5-O-methyl ester + H2O
Not balanced or not checked.
Compounds:
- L-glutamyl-[protein] (MNXM1089969; rheaG:10208)
- methanol (MNXM729799; chebi:17790), CH4O, charge 0, SMILES [H]OC([H])([H])[H]
- [protein]-L-glutamate 5-O-methyl ester (MNXM1090042; rheaG:10311)
- H2O (WATER; mnx:WATER), H2O, charge 0, SMILES [H]O[H]

The same reaction in each source database:
- Rhea: [protein]-L-glutamate 5-O-methyl ester + H2O = L-glutamyl-[protein] + methanol + H(+)

Names: protein-glutamate methylesterase
EC numbers: 3.1.1.61 (protein-glutamate methylesterase)
Source identifiers: Rhea 23236
MetaNetX MNXR166262
